Organism: Methanocella arvoryzae (strain DSM 22066 / NBRC 105507 / MRE50)

Sub-pathway: GMP from XMP (L-Gln route)
Step 1 of 1: GMP synthase [glutamine-hydrolyzing] subunit A, gene guaAA (UNCMA_23390), UniProt Q0W700, EC 6.3.5.2
  XMP + L-glutamine + ATP + H2O = GMP + L-glutamate + AMP + diphosphate + 2 H(+) [RHEA:11680]
  Evidence for the pathway: by sequence model
Step 1 of 1: GMP synthase [glutamine-hydrolyzing] subunit B, gene guaAB (UNCMA_14080), UniProt Q0W468, EC 6.3.5.2
  XMP + L-glutamine + ATP + H2O = GMP + L-glutamate + AMP + diphosphate + 2 H(+) [RHEA:11680]
  Evidence for the pathway: by sequence model

Pathway: GMP biosynthesis (purine metabolism) in Methanocella arvoryzae (strain DSM 22066 / NBRC 105507 / MRE50).
